Pathway figure: Monocyte-macrophage SAMHD1 alleviates EAMG by modulating the cGAS-STING pathway
Paper: Monocyte-macrophage SAMHD1 alleviates EAMG by modulating the cGAS-STING pathway. Wenjun Que, et al. J Neuroinflammation. 2026;23(NA). PMC13020373, F8
Text mining of the figure suggests these Homo sapiens genes: CGAS, SAMHD1, STING1, NELFCD, RELA, SYT1, GORASP1, WNK1, IL1A, IL1B, TNF, IL6

Caption: Graphical abstract: Monocyte-macrophage SAMHD1 alleviates EAMG by suppressing the cGAS-STING signaling pathway triggered by DNA damage
